Reactions with no subsystem in Homo sapiens (part 4 of 7)
Subsystem of Swainston2016 - Reconstruction of human metabolic network (Recon 2.2) (BioModels MODEL1603150001), a genome-scale metabolic model of Homo sapiens. It holds 849 reactions and 174 genes.

reaction | equation | compartment | EC | gene rule | PMID
TMDtd: uptake of torasemide into enterocytes via diffusion | Torasemide [extracellular space] ⇌ Torasemide [cytoplasm] | several | - | - | 25345908
TMDitr | Torasemide [cytoplasm] ⇌ Torasemide [endoplasmic reticulum] | several | - | - | 25345908
TMDM1hr: tolyl methylhydroxylation of torasemide in hepatocytes | H+ + NADPH(4-) + dioxygen + Torasemide → H2O + NADP(3-) + Torasemide-M1 | endoplasmic reticulum | 1.14.13.- | CYP2C9 | 15592327, 16969365, 19442083, 25345908, 7891318, 9474471
TMDM5hr: oxidation of torasemide-M1 to M5 in hepatocytes | dioxygen + Torasemide-M1 → H2O + H+ + Torasemide-M5 | endoplasmic reticulum | 1.14.13.- | CYP2C9 | 15592327, 16969365, 19442083, 25345908, 7891318, 9474471
TMDM5itr | Torasemide-M5 [cytoplasm] ⇌ Torasemide-M5 [endoplasmic reticulum] | several | - | - | 25345908
TMDM1itr | Torasemide-M1 [endoplasmic reticulum] ⇌ Torasemide-M1 [cytoplasm] | several | - | - | 25345908
TMDM3hr: hydroxylation of torasemide to torasemide-M3 in hepatocytes | H+ + NADPH(4-) + dioxygen + Torasemide → H2O + NADP(3-) + Torasemide-M3 | endoplasmic reticulum | - | - | 15592327, 16969365, 19442083, 25345908, 7891318, 9474471
TMDM3itr | Torasemide-M3 [cytoplasm] ⇌ Torasemide-M3 [endoplasmic reticulum] | several | - | - | 25345908
BUTSMCT1: butyrate transport by SMCT1 | sodium(1+) [extracellular space] + butyrate [extracellular space] ⇌ sodium(1+) [cytoplasm] + butyrate [cytoplasm] | several | - | SLC5A8 | 14966140, 24653705
CYSSNAT4te: cysteine transport by SNAT4 | sodium(1+) [extracellular space] + L-cysteine [extracellular space] ⇌ sodium(1+) [cytoplasm] + L-cysteine [cytoplasm] | several | - | SLC38A4 | 12845534, 16148032, 16621896, 18195088, 19015196, 20304764, 24653705
ILEB0AT2tc: isoleucine transport by B0AT2 | sodium(1+) [extracellular space] + L-isoleucine [extracellular space] ⇌ sodium(1+) [cytoplasm] + L-isoleucine [cytoplasm] | several | - | - | 16540203, 21521612, 21568940, 24653705
LEUB0AT2tc: leucine transport by B0AT2 | sodium(1+) [extracellular space] + L-leucine [extracellular space] ⇌ sodium(1+) [cytoplasm] + L-leucine [cytoplasm] | several | - | - | 16540203, 21521612, 21568940, 24653705
METB0AT2tc: methionine transport by B0AT2 | sodium(1+) [extracellular space] + L-methionine [extracellular space] ⇌ sodium(1+) [cytoplasm] + L-methionine [cytoplasm] | several | - | SLC38A4 | 12845534, 16148032, 16540203, 16621896, 18195088, 19015196, 20304764, 21521612, 21568940, 24653705
NACSMCTte: nicotinate transport by SMCT1 | sodium(1+) [extracellular space] + nicotinic acid [extracellular space] ⇌ sodium(1+) [cytoplasm] + nicotinic acid [cytoplasm] | several | - | SLC5A8 | 20211600, 21749321, 24653705
PPASMCT1: propionate transport by SMCT1 | sodium(1+) [extracellular space] + propionate [extracellular space] ⇌ sodium(1+) [cytoplasm] + propionate [cytoplasm] | several | - | SLC5A8 | 14966140, 24653705
PROB0AT2tc: proline transport by B0AT2 | sodium(1+) [extracellular space] + L-proline [extracellular space] ⇌ sodium(1+) [cytoplasm] + L-proline [cytoplasm] | several | - | - | 16540203, 21521612, 21568940, 24653705
PYRSMCT1: puryvate transport by SMCT1 | sodium(1+) [extracellular space] + pyruvate [extracellular space] ⇌ sodium(1+) [cytoplasm] + pyruvate [cytoplasm] | several | - | SLC5A8 | 14966140, 24653705
VALB0AT2tc: valine transport by B0AT2 | sodium(1+) [extracellular space] + L-valine [extracellular space] ⇌ sodium(1+) [cytoplasm] + L-valine [cytoplasm] | several | - | - | 16540203, 21521612, 21568940, 24653705
PROPAT4te: transport of proline via PAT4 | L-proline [extracellular space] ⇌ L-proline [cytoplasm] | several | - | SLC36A4 | 16415531, 21097500, 21501141, 24653705
r0318: Propanoate:CoA ligase (AMP-forming) Propanoate metabolism EC:6.2.1.1 EC:6.2.1.17 | ATP(4-) + 2 H+ + propionate → diphosphate(3-) + Propinol adenylate | cytoplasm | - | ACSS2 or ACSS1 or ACSS3 | 10843999, 1924964, 2009071, 2884217, 7341659
CYSB0AT3tc: cysteine transport by B0AT3 | sodium(1+) [extracellular space] + chloride [extracellular space] + L-cysteine [extracellular space] → sodium(1+) [cytoplasm] + chloride [cytoplasm] + L-cysteine [cytoplasm] | several | - | SLC6A18 and CLTRN | 15804236, 18400692, 19472175, 19478081, 24653705
GLNB0AT3tc: glutamine transport by B0AT3 | sodium(1+) [extracellular space] + chloride [extracellular space] + L-glutamine [extracellular space] → sodium(1+) [cytoplasm] + chloride [cytoplasm] + L-glutamine [cytoplasm] | several | - | SLC6A18 and CLTRN | 15804236, 18400692, 19472175, 19478081, 24653705
GLUB0AT3tc: glutamate transport by B0AT3 | sodium(1+) [extracellular space] + chloride [extracellular space] + L-glutamate(1-) [extracellular space] → sodium(1+) [cytoplasm] + chloride [cytoplasm] + L-glutamate(1-) [cytoplasm] | several | - | SLC6A18 and CLTRN | 15804236, 18400692, 19472175, 19478081, 24653705
GLYB0AT3tc: glycine transport by B0AT3 | sodium(1+) [extracellular space] + chloride [extracellular space] + glycine [extracellular space] → sodium(1+) [cytoplasm] + chloride [cytoplasm] + glycine [cytoplasm] | several | - | SLC6A18 and CLTRN | 15804236, 18400692, 19472175, 19478081, 24653705
GLYitr | glycine [endoplasmic reticulum] ⇌ glycine [cytoplasm] | several | - | - | 25345908
ILEB0AT3tc: iso-leucine transport by B0AT3 | sodium(1+) [extracellular space] + chloride [extracellular space] + L-isoleucine [extracellular space] → sodium(1+) [cytoplasm] + chloride [cytoplasm] + L-isoleucine [cytoplasm] | several | - | SLC6A18 and CLTRN | 15804236, 18400692, 19472175, 19478081, 24653705
LEUB0AT3tc: leucine transport by B0AT3 | sodium(1+) [extracellular space] + chloride [extracellular space] + L-leucine [extracellular space] → sodium(1+) [cytoplasm] + chloride [cytoplasm] + L-leucine [cytoplasm] | several | - | SLC6A18 and CLTRN | 15804236, 18400692, 19472175, 19478081, 24653705
METB0AT3tc: methionine transport by B0AT3 | sodium(1+) [extracellular space] + chloride [extracellular space] + L-methionine [extracellular space] → sodium(1+) [cytoplasm] + chloride [cytoplasm] + L-methionine [cytoplasm] | several | - | SLC6A18 and CLTRN | 15804236, 18400692, 19472175, 19478081, 24653705
PHEB0AT3tc: phenylalanine transport by B0AT3 | sodium(1+) [extracellular space] + chloride [extracellular space] + L-phenylalanine [extracellular space] → sodium(1+) [cytoplasm] + chloride [cytoplasm] + L-phenylalanine [cytoplasm] | several | - | SLC6A18 and CLTRN | 15804236, 18400692, 19472175, 19478081, 24653705
SERB0AT3tc: serine transport by B0AT3 | sodium(1+) [extracellular space] + chloride [extracellular space] + L-serine [extracellular space] → sodium(1+) [cytoplasm] + chloride [cytoplasm] + L-serine [cytoplasm] | several | - | SLC6A18 and CLTRN | 15804236, 18400692, 19472175, 19478081, 24653705
TRPB0AT3tc: tyrptophan transport by B0AT3 | sodium(1+) [extracellular space] + chloride [extracellular space] + L-tryptophan [extracellular space] → sodium(1+) [cytoplasm] + chloride [cytoplasm] + L-tryptophan [cytoplasm] | several | - | SLC6A18 and CLTRN | 15804236, 18400692, 19472175, 19478081, 24653705
TYRB0AT3tc: tyrosine transport by B0AT3 | sodium(1+) [extracellular space] + chloride [extracellular space] + L-tyrosine [extracellular space] → sodium(1+) [cytoplasm] + chloride [cytoplasm] + L-tyrosine [cytoplasm] | several | - | SLC6A18 and CLTRN | 15804236, 18400692, 19472175, 19478081, 24653705
VALB0AT3tc: valine transport by B0AT3 | sodium(1+) [extracellular space] + chloride [extracellular space] + L-valine [extracellular space] → sodium(1+) [cytoplasm] + chloride [cytoplasm] + L-valine [cytoplasm] | several | - | SLC6A18 and CLTRN | 15804236, 18400692, 19472175, 19478081, 24653705
LSTNtu: efflux of losartan by P-gp from the enterocytes into lumen | ATP(4-) [cytoplasm] + H2O [cytoplasm] + Losartan [cytoplasm] → ADP(3-) [cytoplasm] + H+ [cytoplasm] + Losartan [extracellular space] + phosphate [cytoplasm] | several | 3.6.3.44 | ABCB1 | 20103563, 25345908
LSTNtd: uptake of losartan via diffusion into enterocytes | Losartan [extracellular space] ⇌ Losartan [cytoplasm] | several | - | - | 10725273, 18824524, 25345908
LSTNitr | Losartan [cytoplasm] ⇌ Losartan [endoplasmic reticulum] | several | - | - | 25345908
LST4EXPhr: oxidation of losartan to active metabolite EXP3174 (M6) in hepatocytes | Losartan + dioxygen → H2O + H+ + Losartan-E3174/ losartan-M6 | endoplasmic reticulum | 1.14.13.- | CYP2C9 or CYP3A4 | 11408373, 1352222, 16029066, 25345908, 7736913, 7736926, 8529329
LSTNM4hr: glucuronidation of losartan-M6 to losartan-M4 in hepatocytes | Losartan-E3174/ losartan-M6 + UDP-alpha-D-glucuronate(3-) → Losartan-M4 (glucuronide derivative) + UDP(3-) | endoplasmic reticulum | - | - | 1352222, 16029066, 18378273, 25345908
LSTNM4itr | Losartan-M4 (glucuronide derivative) [cytoplasm] ⇌ Losartan-M4 (glucuronide derivative) [endoplasmic reticulum] | several | - | - | 25345908
LST4EXPitr | Losartan-E3174/ losartan-M6 [endoplasmic reticulum] ⇌ Losartan-E3174/ losartan-M6 [cytoplasm] | several | - | - | 25345908
LST4EXPTDhc: uptake of Losartan-E3174 into hepatocytes via diffusion | Losartan-E3174/ losartan-M6 [extracellular space] ⇌ Losartan-E3174/ losartan-M6 [cytoplasm] | several | - | - | 16029066, 25345908
LSTN1GLUChr: formation of losartan-N1-glucuronide in hepatocytes | Losartan + UDP-alpha-D-glucuronate(3-) → Losartan-N1-glucuronide + UDP(3-) | endoplasmic reticulum | 2.4.1.17 | UGT1A10 | 18378273, 25345908
LSTN1GLUCitr | Losartan-N1-glucuronide [cytoplasm] ⇌ Losartan-N1-glucuronide [endoplasmic reticulum] | several | - | - | 25345908
LSTNM1hr: oxidation of losartan to Losartan-M1 in hepatocytes | H+ + Losartan + NADPH(4-) + dioxygen → H2O + Losartan-M1 + NADP(3-) | endoplasmic reticulum | 1.14.13.- | CYP2C9 or CYP3A4 | 1352222, 16029066, 18378273, 25345908
LSTNM1itr | Losartan-M1 [cytoplasm] ⇌ Losartan-M1 [endoplasmic reticulum] | several | - | - | 25345908
LSTNM2hr: oxidation of losartan to Losartan-M2 in hepatocytes | H+ + Losartan + NADPH(4-) + dioxygen → H2O + Losartan-M2 + NADP(3-) | endoplasmic reticulum | 1.14.13.- | CYP2C9 or CYP3A4 | 1352222, 16029066, 18378273, 25345908
LSTNM2itr | Losartan-M2 [cytoplasm] ⇌ Losartan-M2 [endoplasmic reticulum] | several | - | - | 25345908
LSTNM5hr: oxidation of losartan to Losartan-M5 in hepatocytes | H+ + Losartan + NADPH(4-) + dioxygen → H2O + Losartan-M5 + NADP(3-) | endoplasmic reticulum | 1.14.13.- | CYP2C9 or CYP3A4 | 1352222, 16029066, 18378273, 25345908
LSTNM5itr | Losartan-M5 [cytoplasm] ⇌ Losartan-M5 [endoplasmic reticulum] | several | - | - | 25345908
LSTNM7hr: glucuronidation of losartan to losartan-M7/Losartan-N2-glucuronide in hepatocytes | Losartan + UDP-alpha-D-glucuronate(3-) → Losartan-N2-glucuronide / Losartan-M7 + UDP(3-) | endoplasmic reticulum | 2.4.1.17 | UGT1A1 or UGT1A10 or UGT1A3 or UGT1A4 or UGT1A7 or UGT1A8 or UGT1A9 or UGT2B17 or UGT2B7 | 1352222, 16029066, 18378273, 25345908
LSTNM7itr | Losartan-N2-glucuronide / Losartan-M7 [endoplasmic reticulum] ⇌ Losartan-N2-glucuronide / Losartan-M7 [cytoplasm] | several | - | - | 25345908
LSTNM7TDhc: uptake of Losartan-N2-glucuronide / Losartan-M7 into hepatocytes via diffusion | Losartan-N2-glucuronide / Losartan-M7 [extracellular space] ⇌ Losartan-N2-glucuronide / Losartan-M7 [cytoplasm] | several | - | - | 16029066, 25345908
r1326: Virtual reaction/potential definition | NADPH(4-) + H+ ⇌ NADP(3-) + 2 NADPH-redox-potential | cytoplasm | - | - | 17466261
AM1ALCShr: formation of AM1AL-cyclosporine in hepatocytes | AM1 (cyclosporine) + NADP(3-) → AM1AL (cyclosporine) + H+ + NADPH(4-) | cytoplasm | - | - | 10503812, 25345908, 2568911, 8361996
AM1ALCSteb: efflux of AM1AL-cyclosporine into bile | AM1AL (cyclosporine) [cytoplasm] + ATP(4-) [cytoplasm] + H2O [cytoplasm] → ADP(3-) [cytoplasm] + AM1AL (cyclosporine) [extracellular space] + H+ [cytoplasm] + phosphate [cytoplasm] | several | - | - | 9626758, 1788988, 25345908, 3276417, 8361996, 8595701
AM1ALCStep: efflux of AM1AL (cyclosporine) into portal blood | AM1AL (cyclosporine) [cytoplasm] ⇌ AM1AL (cyclosporine) [extracellular space] | several | - | - | 1389941, 25345908, 8361996, 8595701, 8849485
AM1ALCSitr | AM1AL (cyclosporine) [cytoplasm] ⇌ AM1AL (cyclosporine) [endoplasmic reticulum] | several | - | - | 25345908
AM1ACShr: formation of AM1A-cyclosporine in hepatocytes | AM1AL (cyclosporine) + NADPH(4-) + dioxygen → AM1A (cyclosporine) + H2O + NADP(3-) | endoplasmic reticulum | - | - | 10503812, 25345908, 2568911, 8361996
AM1ACSitr | AM1A (cyclosporine) [endoplasmic reticulum] ⇌ AM1A (cyclosporine) [cytoplasm] | several | - | - | 25345908
AM1ACSteb: efflux of AM1A-cyclosporine into bile | AM1A (cyclosporine) [cytoplasm] + ATP(4-) [cytoplasm] + H2O [cytoplasm] → ADP(3-) [cytoplasm] + AM1A (cyclosporine) [extracellular space] + H+ [cytoplasm] + phosphate [cytoplasm] | several | - | - | 9626758, 1788988, 25345908, 3276417, 8361996, 8595701
AM1ACStep: efflux of AM1A (cyclosporine) into portal blood | AM1A (cyclosporine) [cytoplasm] ⇌ AM1A (cyclosporine) [extracellular space] | several | - | - | 1389941, 25345908, 8361996, 8595701, 8849485
DHGLZhc: dehydrogenation of gliclazide to dehydro-gliclazide in hepatocytes | Gliclazide + NADP(3-) → dehydro-gliclazide + H+ + NADPH(4-) | cytoplasm | - | - | 25345908, 8825191
DHGLZABCt: excretion of dehydro-gliclazide into bile | ATP(4-) [cytoplasm] + dehydro-gliclazide [cytoplasm] + H2O [cytoplasm] → ADP(3-) [cytoplasm] + dehydro-gliclazide [extracellular space] + H+ [cytoplasm] + phosphate [cytoplasm] | several | - | - | 25345908
DHGLZtev: excretion of dehydro-gliclazide into hepatic vein | dehydro-gliclazide [cytoplasm] ⇌ dehydro-gliclazide [extracellular space] | several | - | - | 25345908, 8825191
r0392: D-Glyceraldehyde:NAD+ oxidoreductase Glycerolipid metabolism EC:1.2.1.3 | H2O + NAD(1-) + D-glyceraldehyde ⇌ 2 H+ + NADH(2-) + D-glycerate | cytoplasm | 1.2.1.3 | ALDH3A2 or ALDH2 or ALDH1B1 or ALDH9A1 or ALDH7A1 | 12705826, 170276, 6189823, 6285247, 8155713
r0339: ATP:(R)-glycerate 3-phosphotransferase Glycine, serine and threonine metabolism EC:2.7.1.31 | ATP(4-) + D-glycerate → ADP(3-) + H+ + 3-phosphonato-D-glycerate(3-) | cytoplasm | 2.7.1.31 | GLYCTK | 16753811, 216417, 2537226, 6252205
r0400: N-acetylneuraminate,ferrocytochrome-b5:oxygen oxidoreductase (N-acetyl-hydroxylating) Aminosugars metabolism EC:1.14.18.2 | H2O + dioxygen + NAD(1-) + 3 N-acetylneuraminate ⇌ H+ + NADH(2-) + 3 N-glycoloylneuraminate | cytoplasm | 1.14.18.2 | - | 11522391, 12192086
r0558: Gentisate aldehyde:NAD+ oxidoreductase Tyrosine metabolism EC:1.2.1.29 | H2O + NAD(1-) + 2,5-dihydroxybenzaldehyde ⇌ 2 H+ + NADH(2-) + 2,5-dihydroxybenzoate | cytoplasm | 1.2.1.29 | - | 11569919, 16143537
r0642: (S)-Methylmalonate semialdehyde:NAD+ oxidoreductase Valine, leucine and isoleucine degradation EC:1.2.1.3 | H2O + NAD(1-) + 2-methyl-3-oxopropanoate ⇌ 2 H+ + NADH(2-) + methylmalonic acid | cytoplasm | 1.2.1.3 | ALDH3A2 or ALDH2 or ALDH1B1 or ALDH9A1 or ALDH7A1 | 10947204, 10989432, 1527093, 16683190, 8120000, 8155713, 8634152, 9787093
r1322: Virtual reaction/potential definition | NADH(2-) + H+ ⇌ NAD(1-) + 2 NADH-redox-potential | cytoplasm | - | - | 17466261
r1378: S-(hydroxymethyl)glutathione dehydrogenase Methane metabolism EC:1.1.1.284 | NAD(1-) + S-(hydroxymethyl)glutathione(1-) ⇌ H+ + NADH(2-) + S-formylglutathionate(1-) | cytoplasm | 1.1.1.284 | ADH5 | 18288723
UDPRIBc | H2O + UDP-alpha-D-glucuronate(3-) + NAD(1-) → udp-ribose + NADH(2-) + CO2 | cytoplasm | - | - | 25345908
OXYP1CONJ: conjugation of oxypurinol to oxypurinol-1-riboside | oxypurinol + udp-ribose → H+ + oxypurinol-1-riboside + UDP(3-) | cytoplasm | - | - | 17655371, 25345908
OXYPR1tehv: release of oxypurinol-1-riboside into hepatic vein | oxypurinol-1-riboside [cytoplasm] ⇌ oxypurinol-1-riboside [extracellular space] | several | - | - | 17655371, 25345908
OXYP2CONJ: conjugation of oxypurinol to oxypurinol-7-riboside | oxypurinol + udp-ribose → H+ + oxypurinol-7-riboside + UDP(3-) | cytoplasm | - | - | 17655371, 25345908
OXYPR7tehv: release of oxypurinol-7-riboside into hepatic vein | oxypurinol-7-riboside [cytoplasm] ⇌ oxypurinol-7-riboside [extracellular space] | several | - | - | 17655371, 25345908
r0425: EC:1.1.1.42 | NAD(1-) + isocitrate(3-) ⇌ H+ + NADH(2-) + oxalatosuccinate(3-) | mitochondrion | 1.1.1.42 | IDH3A and IDH3B and IDH3G | 10521434, 16489927, 18484410, 9866202
r0083: Oxalosuccinate:NADP+ oxidoreductase (decarboxylating) Citrate cycle (TCA cycle) EC:1.1.1.42 | H+ + oxalatosuccinate(3-) → 2-oxoglutarate(2-) + CO2 | mitochondrion | 1.1.1.42 | IDH2 or (IDH3A and IDH3B and IDH3G) | 16489927, 9866202
r0384: 2-oxoglutarate:[dihydrolipoyllysine-residue succinyltransferase]-lipoyllysine 2-oxidoreductase (decarboxylating, acceptor-succinylating) EC:1.2.4.2 | H+ + 2-oxoglutarate(2-) + lipoamide → CO2 + S(8)-succinyldihydrolipoamide | mitochondrion | 1.2.4.2 | OGDH | 10676873
r0752: 3,4-Dihydroxymandelaldehyde:NAD+ oxidoreductase Tyrosine metabolism EC:1.2.1.5 | H2O + NAD(1-) + 3,4-dihydroxymandelaldehyde ⇌ 2 H+ + NADH(2-) + 3,4-dihydroxymandelic acid | mitochondrion | 1.2.1.5 | ALDH3B2 | 10424772, 11958479, 3466164
r0754: 3-Methoxy-4-hydroxyphenylacetaldehyde:NAD+ oxidoreductase Tyrosine metabolism EC:1.2.1.5 | H2O + NAD(1-) + (4-hydroxy-3-methoxyphenyl)acetaldehyde ⇌ 2 H+ + NADH(2-) + homovanillic acid | mitochondrion | 1.2.1.5 | ALDH3B2 | 17379813, 18621017
r0756: 3-Methoxy-4-hydroxyphenylglycolaldehyde:NAD+ oxidoreductase Tyrosine metabolism EC:1.2.1.5 | H2O + NAD(1-) + 3-Methoxy-4-hydroxyphenylglycolaldehyde ⇌ 2 H+ + NADH(2-) + vanillylmandelate | mitochondrion | 1.2.1.5 | ALDH3B2 | 17379813, 18621017
r1323: Virtual reaction/potential definition | NADH(2-) + H+ ⇌ NAD(1-) + 2 NADH-redox-potential | mitochondrion | - | - | 17466261
r0393: D-Glyceraldehyde:NAD+ oxidoreductase Glycerolipid metabolism EC:1.2.1.3 | H2O + NAD(1-) + D-glyceraldehyde → 2 H+ + NADH(2-) + D-glycerate | mitochondrion | 1.2.1.3 | ALDH3A2 or ALDH2 or ALDH1B1 or ALDH9A1 or ALDH7A1 | 12705826, 170276, 6189823, 6285247, 8155713
r0340: ATP:(R)-glycerate 3-phosphotransferase Glycine, serine and threonine metabolism EC:2.7.1.31 | ATP(4-) + D-glycerate → H+ + ADP(3-) + 3-phosphonato-D-glycerate(3-) | mitochondrion | 2.7.1.31 | GLYCTK | 16753811, 216417, 2537226, 6252205
r0546: Phenylacetaldehyde:NAD+ oxidoreductase Phenylalanine metabolism / Styrene degradation EC:1.2.1.5 EC:1.2.1.39 | H2O + NAD(1-) + phenylacetaldehyde → 2 H+ + NADH(2-) + phenylacetate | mitochondrion | 1.2.1.5 | ALDH3A1 or ALDH1A3 or ALDH3B1 or ALDH3B2 | 15230339
FAOXC10080m: Beta oxidation of long chain fatty acid | H2O + NAD(1-) + coenzyme A(4-) + FAD + decanoyl-CoA(4-) → H+ + NADH(2-) + FADH2(2-) + acetyl-CoA(4-) + octanoyl-CoA(4-) | mitochondrion | - | (HADHA and HADHB and ACADL) or (HADHA and HADHB and ACADM) or (HADHA and HADHB and ACADVL) | -
FAOXC8060m: Beta oxidation of med/long chain fatty acid | H2O + NAD(1-) + coenzyme A(4-) + FAD + octanoyl-CoA(4-) → H+ + NADH(2-) + FADH2(2-) + acetyl-CoA(4-) + hexanoyl-CoA(4-) | mitochondrion | - | (HADHA and HADHB and ACADL) or (HADHA and HADHB and ACADM) | -
FAOXC6040m: Beta oxidation of med/long chain fatty acid | H2O + NAD(1-) + coenzyme A(4-) + FAD + hexanoyl-CoA(4-) → H+ + NADH(2-) + FADH2(2-) + acetyl-CoA(4-) + butyryl-CoA(4-) | mitochondrion | - | (HADHA and HADHB and ACADL) or (HADHA and HADHB and ACADM) or (HADHA and HADHB and ACADS) or (HADHA and HADHB and ACADSB) | -
r1446: EC:1.3.3.6 | butyryl-CoA(4-) + coenzyme Q10 → crotonoyl-CoA(4-) + ubiquinol-10 | mitochondrion | 1.3.3.6 | ACOX1 or ACOX3 | 17603022, 1774065, 3597357, 6240978, 7876265
FAOXC4020m: Beta oxidation of med/long chain fatty acid | H2O + NAD(1-) + coenzyme A(4-) + FAD + butyryl-CoA(4-) → H+ + NADH(2-) + FADH2(2-) + 2 acetyl-CoA(4-) | mitochondrion | - | (HADHA and HADHB and ACADL) or (HADHA and HADHB and ACADM) or (HADHA and HADHB and ACADS) | -
FAOXC101_3Em: Beta oxidation fatty acid | H2O + NAD(1-) + coenzyme A(4-) + trans-dec-3-enoyl-CoA(4-) → H+ + NADH(2-) + acetyl-CoA(4-) + octanoyl-CoA(4-) | mitochondrion | - | (ECI2 and HADHA and HADHB) or (ECI1 and HADHA and HADHB) | -
FAOXC101_4Em: Beta oxidation of fatty acid | NADPH(4-) + H2O + NAD(1-) + coenzyme A(4-) + FAD + C10:1 fatty acyl-coa, derived from C18:2 → NADH(2-) + NADP(3-) + FADH2(2-) + acetyl-CoA(4-) + octanoyl-CoA(4-) | mitochondrion | - | (ECI2 and DECR1 and HADHA and HADHB and ACADL) or (ECI2 and DECR1 and HADHA and HADHB and ACADM) or (ECI2 and DECR1 and HADHA and HADHB and ACADVL) or (ECI1 and DECR1 and HADHA and HADHB and ACADL) or (ECI1 and DECR1 and HADHA and HADHB and ACADM) or (ECI1 and DECR1 and HADHA and HADHB and ACADVL) | -
r0246: Glycerol:NADP+ oxidoreductase Glycerolipid metabolism EC:1.1.1.72 EC:1.1.1.2 | NADP(3-) + glycerol → H+ + NADPH(4-) + D-glyceraldehyde | mitochondrion | 1.1.1.72 | AKR1A1 or AKR1B1 | 11716357, 6753936, 6815419, 8916913, 9693960
r1327: Virtual reaction/potential definition | NADPH(4-) + H+ ⇌ NADP(3-) + 2 NADPH-redox-potential | mitochondrion | - | - | 17466261
r0423: Isocitrate:NADP+ oxidoreductase (decarboxylating) Citrate cycle (TCA cycle) EC:1.1.1.42 | NADP(3-) + isocitrate(3-) → H+ + NADPH(4-) + oxalatosuccinate(3-) | mitochondrion | 1.1.1.42 | IDH2 | 10521434, 16489927, 9866202
FAOXC101_4Zm: Beta oxidation of fatty acid | NADPH(4-) + H2O + NAD(1-) + coenzyme A(4-) + FAD + cis-dec-4-enoyl-CoA → NADH(2-) + NADP(3-) + FADH2(2-) + acetyl-CoA(4-) + octanoyl-CoA(4-) | mitochondrion | - | (ECI2 and DECR1 and HADHA and HADHB and ACADL) or (ECI2 and DECR1 and HADHA and HADHB and ACADM) or (ECI2 and DECR1 and HADHA and HADHB and ACADVL) or (ECI1 and DECR1 and HADHA and HADHB and ACADL) or (ECI1 and DECR1 and HADHA and HADHB and ACADM) or (ECI1 and DECR1 and HADHA and HADHB and ACADVL) | -
r0548: Aldehyde:NADP+ oxidoreductase Phenylalanine metabolism EC:1.2.1.5 | H2O + NADP(3-) + phenylacetaldehyde → 2 H+ + NADPH(4-) + phenylacetate | mitochondrion | 1.2.1.5 | ALDH3A1 or ALDH1A3 or ALDH3B1 or ALDH3B2 | 17379813, 18621017
FAOXC102_4Z_7Zm: Beta oxidation of fatty acid | NADPH(4-) + H2O + NAD(1-) + coenzyme A(4-) + FAD + C10:2 fatty acyl-coa, derived from C18:3 → NADH(2-) + NADP(3-) + FADH2(2-) + acetyl-CoA(4-) + cis-3-octenoyl-CoA(4-) | mitochondrion | - | (ECI2 and DECR1 and HADHA and HADHB and ACADL) or (ECI2 and DECR1 and HADHA and HADHB and ACADM) or (ECI2 and DECR1 and HADHA and HADHB and ACADVL) or (ECI1 and DECR1 and HADHA and HADHB and ACADL) or (ECI1 and DECR1 and HADHA and HADHB and ACADM) or (ECI1 and DECR1 and HADHA and HADHB and ACADVL) | -
FAOXC81_5Zm: Beta oxidation of fatty acid | H2O + NAD(1-) + coenzyme A(4-) + FAD + cis-3-octenoyl-CoA(4-) → H+ + NADH(2-) + FADH2(2-) + acetyl-CoA(4-) + (Z)-hex-3-enoyl-CoA(4-) | mitochondrion | - | (HADHA and HADHB and ACADL) or (HADHA and HADHB and ACADM) | -
FAOXC61_3Zm: Beta oxidation of fatty acid | H2O + NAD(1-) + coenzyme A(4-) + (Z)-hex-3-enoyl-CoA(4-) → H+ + NADH(2-) + acetyl-CoA(4-) + butyryl-CoA(4-) | mitochondrion | - | (ECI2 and HADHA and HADHB) or (ECI1 and HADHA and HADHB) | -
r0753: 3,4-Dihydroxymandelaldehyde:NADP+ oxidoreductase Tyrosine metabolism EC:1.2.1.5 | H2O + NADP(3-) + 3,4-dihydroxymandelaldehyde → 2 H+ + NADPH(4-) + 3,4-dihydroxymandelic acid | mitochondrion | 1.2.1.5 | ALDH3B2 | 11790142, 12604221
FAOXC163_4Z_7Z_10Zm: Beta oxidation of long chain fatty acid | NADPH(4-) + H2O + NAD(1-) + coenzyme A(4-) + FAD + C16:3 fatty acyl-coa, derived from C18:3 → NADH(2-) + NADP(3-) + FADH2(2-) + acetyl-CoA(4-) + C14:2 fatty acyl-coa, derived from C18:3 | mitochondrion | - | (ECI2 and ACAD9 and DECR1 and HADHA and HADHB) or (ECI2 and DECR1 and HADHA and HADHB and ACADL) or (ECI2 and DECR1 and HADHA and HADHB and ACADM) or (ECI2 and DECR1 and HADHA and HADHB and ACADVL) or (ACAD9 and ECI1 and DECR1 and HADHA and HADHB) or (ECI1 and DECR1 and HADHA and HADHB and ACADL) or (ECI1 and DECR1 and HADHA and HADHB and ACADM) or (ECI1 and DECR1 and HADHA and HADHB and ACADVL) | -
FAOXC142_5Z_8Zm: Beta oxidation of long chain fatty acid | H2O + NAD(1-) + coenzyme A(4-) + FAD + C14:2 fatty acyl-coa, derived from C18:3 → H+ + NADH(2-) + FADH2(2-) + acetyl-CoA(4-) + C12:2 fatty acyl-coa, derived from C18:3 | mitochondrion | - | (ACAD9 and HADHA and HADHB) or (HADHA and HADHB and ACADL) or (HADHA and HADHB and ACADM) or (HADHA and HADHB and ACADVL) | -
FAOXC122_3Z_6Zm: Beta oxidation of long chain fatty acid | H2O + NAD(1-) + coenzyme A(4-) + C12:2 fatty acyl-coa, derived from C18:3 → H+ + NADH(2-) + acetyl-CoA(4-) + cis-dec-4-enoyl-CoA | mitochondrion | - | (ECI2 and HADHA and HADHB) or (ECI1 and HADHA and HADHB) | -
r0755: 3-Methoxy-4-hydroxyphenylacetaldehyde:NADP+ oxidoreductase Tyrosine metabolism EC:1.2.1.5 | H2O + NADP(3-) + (4-hydroxy-3-methoxyphenyl)acetaldehyde → 2 H+ + NADPH(4-) + homovanillic acid | mitochondrion | 1.2.1.5 | ALDH3B2 | 1898068
FAOXC164_4Z_7Z_10Z_13Zm: Beta oxidation of fatty acid | NADPH(4-) + H2O + NAD(1-) + coenzyme A(4-) + FAD + C16:4 fatty acyl-coa, derived from C18:4 → NADH(2-) + NADP(3-) + FADH2(2-) + acetyl-CoA(4-) + C14:3 fatty acyl-coa, derived from C18:3 | mitochondrion | - | (ECI2 and ACAD9 and DECR1 and HADHA and HADHB) or (ECI2 and DECR1 and HADHA and HADHB and ACADL) or (ECI2 and DECR1 and HADHA and HADHB and ACADM) or (ECI2 and DECR1 and HADHA and HADHB and ACADVL) or (ACAD9 and ECI1 and DECR1 and HADHA and HADHB) or (ECI1 and DECR1 and HADHA and HADHB and ACADL) or (ECI1 and DECR1 and HADHA and HADHB and ACADM) or (ECI1 and DECR1 and HADHA and HADHB and ACADVL) | -
FAOXC143_5Z_8Z_11Zm: Beta oxidation of fatty acid | H2O + NAD(1-) + coenzyme A(4-) + FAD + C14:3 fatty acyl-coa, derived from C18:3 → H+ + NADH(2-) + FADH2(2-) + acetyl-CoA(4-) + C12:3 fatty acyl-coa, derived from C18:3 | mitochondrion | - | (ACAD9 and HADHA and HADHB) or (HADHA and HADHB and ACADL) or (HADHA and HADHB and ACADM) or (HADHA and HADHB and ACADVL) | -
FAOXC123_3Z_6Z_9Zm: Beta oxidation of fatty acid | H2O + NAD(1-) + coenzyme A(4-) + C12:3 fatty acyl-coa, derived from C18:3 → H+ + NADH(2-) + acetyl-CoA(4-) + C10:2 fatty acyl-coa, derived from C18:3 | mitochondrion | - | (ECI2 and HADHA and HADHB) or (ECI1 and HADHA and HADHB) | -
r0757: 3-Methoxy-4-hydroxyphenylglycolaldehyde:NADP+ oxidoreductase Tyrosine metabolism EC:1.2.1.5 | H2O + NADP(3-) + 3-Methoxy-4-hydroxyphenylglycolaldehyde → 2 H+ + NADPH(4-) + vanillylmandelate | mitochondrion | 1.2.1.5 | ALDH3B2 | 17379813, 18621017
FAOXC225_4Z_7Z_10Z_13Z_16Zm: Beta oxidation of long chain fatty acid | NADPH(4-) + H2O + NAD(1-) + coenzyme A(4-) + FAD + docosa-4,7,10,13,16-pentaenoyl coenzyme A → NADH(2-) + NADP(3-) + FADH2(2-) + acetyl-CoA(4-) + arachidonoyl-CoA(4-) | mitochondrion | - | (ECI2 and ACAD9 and DECR1 and HADHA and HADHB) or (ECI2 and DECR1 and ACAD11 and HADHA and HADHB) or (ECI2 and DECR1 and HADHA and HADHB and ACADL) or (ECI2 and DECR1 and HADHA and HADHB and ACADVL) or (ACAD9 and ECI1 and DECR1 and HADHA and HADHB) or (ECI1 and DECR1 and ACAD11 and HADHA and HADHB) or (ECI1 and DECR1 and HADHA and HADHB and ACADL) or (ECI1 and DECR1 and HADHA and HADHB and ACADVL) | -
FAOXC204_5Z_8Z_11Z_14Zm: Beta oxidation of long chain fatty acid | H2O + NAD(1-) + coenzyme A(4-) + FAD + arachidonoyl-CoA(4-) → H+ + NADH(2-) + FADH2(2-) + acetyl-CoA(4-) + C18:4 fatty acyl-coa | mitochondrion | - | (ACAD9 and HADHA and HADHB) or (ACAD11 and HADHA and HADHB) or (HADHA and HADHB and ACADL) or (HADHA and HADHB and ACADVL) | -
FAOXC184_3Z_6Z_9Z_12Zm: Beta oxidation of long chain fatty acid | H2O + NAD(1-) + coenzyme A(4-) + C18:4 fatty acyl-coa → H+ + NADH(2-) + acetyl-CoA(4-) + C16:3 fatty acyl-coa, derived from C18:3 | mitochondrion | - | (ECI2 and HADHA and HADHB) or (ECI1 and HADHA and HADHB) | -
FAOXC11090m: Beta oxidation of long chain fatty acid (odd chain) | H2O + NAD(1-) + coenzyme A(4-) + FAD + undecanoyl-CoA(4-) → H+ + NADH(2-) + FADH2(2-) + acetyl-CoA(4-) + nonanoyl-CoA(4-) | mitochondrion | - | (HADHA and HADHB and ACADL) or (HADHA and HADHB and ACADM) or (HADHA and HADHB and ACADVL) | -
FAOXC9070m: Beta oxidation of long chain fatty acid (odd chain) | H2O + NAD(1-) + coenzyme A(4-) + FAD + nonanoyl-CoA(4-) → H+ + NADH(2-) + FADH2(2-) + acetyl-CoA(4-) + heptanoyl-CoA(4-) | mitochondrion | - | (HADHA and HADHB and ACADL) or (HADHA and HADHB and ACADM) or (HADHA and HADHB and ACADVL) | -
FAOXC7050m: Beta oxidation of long chain fatty acid (odd chain) | H2O + NAD(1-) + coenzyme A(4-) + FAD + heptanoyl-CoA(4-) → H+ + NADH(2-) + FADH2(2-) + acetyl-CoA(4-) + pentanoyl-CoA(4-) | mitochondrion | - | (HADHA and HADHB and ACADL) or (HADHA and HADHB and ACADM) or (HADHA and HADHB and ACADS) or (HADHA and HADHB and ACADSB) | -
FAOXC5030m: Beta oxidation of long chain fatty acid (odd chain) | H2O + NAD(1-) + coenzyme A(4-) + FAD + pentanoyl-CoA(4-) → H+ + NADH(2-) + propionyl-CoA(4-) + FADH2(2-) + acetyl-CoA(4-) | mitochondrion | - | (HADHA and HADHB and ACADL) or (HADHA and HADHB and ACADM) or (HADHA and HADHB and ACADS) or (HADHA and HADHB and ACADSB) | -
FAOXC120100m: Beta oxidation of long chain fatty acid | H2O + NAD(1-) + coenzyme A(4-) + FAD + lauroyl-CoA(4-) → H+ + NADH(2-) + FADH2(2-) + acetyl-CoA(4-) + decanoyl-CoA(4-) | mitochondrion | - | (HADHA and HADHB and ACADL) or (HADHA and HADHB and ACADM) or (HADHA and HADHB and ACADVL) | -